17 reactions in ModelSEED biochemistry, ordered through shared intermediates.

1. rxn00256 | acetyl-CoA:oxaloacetate C-acetyltransferase (thioester-hydrolysing) | CoA + H+ + Citrate <=> H2O + Acetyl-CoA + Oxaloacetate | EC 2.3.3.1, 2.3.3.16, 2.3.3.3, 4.1.3.7; dG'0 8.6 +/- 0.5 kcal/mol (openTECR)
2. rxn25164 | RXN-8807.c | Acetyl-CoA + Succinate <=> Acetate + Succinyl-CoA | EC 2.8.3.18; dG'0 -1.5 +/- 1.5 kcal/mol (dGPredictor)
3. rxn08094 | 2-Oxoglutarate dehydrogenase complex | NAD + CoA + 2-Oxoglutarate <=> NADH + CO2 + Succinyl-CoA | EC 1.2.1.M9, 1.2.4.2, 1.8.1.4, 2.3.1.61
4. rxn00799 | (S)-malate hydro-lyase (fumarate-forming) | L-Malate <=> H2O + Fumarate | EC 4.2.1.2; dG'0 0.9 +/- 0.1 kcal/mol (openTECR)
5. rxn00974 | citrate hydro-lyase (cis-aconitate-forming) | Citrate <=> H2O + cis-Aconitate | EC 4.2.1.3, 4.2.1.4; dG'0 1.8 +/- 0.1 kcal/mol (openTECR)
6. rxn15280 | isocitrate hydro-lyase (cis-aconitate-forming) | D-threo-Isocitric acid <=> H2O + cis-Aconitate | EC 4.2.1.3; dG'0 0.4 +/- 0.1 kcal/mol (openTECR)
7. rxn08900 | FAD-dependent malate dehydrogenase | L-Malate + Ubiquinone-8 => Oxaloacetate + Ubiquinol-8 | EC 1.1.5.4, 1.1.99.16
8. rxn36757 | FAD-dependent malate dehydrogenase | L-Malate + Vitamin K1 <=> Oxaloacetate + Phytonadiol | EC 1.1.5.4
9. rxn36758 | FAD-dependent malate dehydrogenase | L-Malate + p-Benzosemiquinone <=> Oxaloacetate + H+ + Quinol | EC 1.1.5.4
10. rxn36759 | FAD-dependent malate dehydrogenase | L-Malate + 2-Demethylmenaquinone 8 <=> Oxaloacetate + 2-Demethylmenaquinol 8 | EC 1.1.5.4
11. rxn36760 | FAD-dependent malate dehydrogenase | L-Malate + Demethylphylloquinone <=> Oxaloacetate + 3-phytyl-1,4-naphtoquinol | EC 1.1.5.4
12. rxn15022 | Isocitrate:NADP+ oxidoreductase (decarboxylating) | NADP + D-threo-Isocitric acid <=> NADPH + CO2 + 2-Oxoglutarate | EC 1.1.1.42
13. rxn20069 | FAD-dependent malate dehydrogenase | L-Malate + Quinones <=> Oxaloacetate + Reduced-Quinones | EC 1.1.5.4
14. rxn36761 | FAD-dependent malate dehydrogenase | L-Malate + Ubiquinone-9 => Oxaloacetate + ubiquinol(9) | EC 1.1.5.4
15. rxn36762 | FAD-dependent malate dehydrogenase | L-Malate + Ubidecarenone => Oxaloacetate + ubiquinol(10) | EC 1.1.5.4
16. rxn41717 | unnamed reaction | Succinate + ETR-Quinones <=> Fumarate + ETR-Quinols
17. rxn48263 | unnamed reaction | L-Malate + ETR-Quinones <=> Oxaloacetate + ETR-Quinols

Name of this MetaCyc pathway: TCA cycle VII (acetate-producers)
Classes: Generation of Precursor Metabolite and Energy
Contained in: TCA cycle
Contains: acetate formation from acetyl-CoA (succinate)